hypothetical protein (PA4099)

Organism: Pseudomonas aeruginosa PAO1
Location: Outer Membrane
General function: transport
Specific function: transporter activity

Gene Ontology
Component: integral component of membrane
Function: transporter activity
Process: transport